RPAP1-RPB2-RPB3 complex

Organism: Homo sapiens

Subunits:
DNA-directed RNA polymerase II subunit RPB2 (POLR2B, UniProt P30876), EC 2.7.7.6. DNA-dependent RNA polymerase catalyzes the transcription of DNA into RNA using the four ribonucleoside triphosphates as substrates. Second largest component of RNA polymerase II which synthesizes mRNA precursors and many functional non-coding RNAs. Proposed to contribute to the polymerase catalytic activity and forms the polymerase active center together with the largest subunit. Pol II is the central component of the basal RNA polymerase II transcription machinery. It is composed of mobile elements that move relative to each other. RPB2 is part of the core element with the central large cleft, the clamp element that moves to open and close the cleft and the jaws that are thought to grab the incoming DNA template (By similarity).
DNA-directed RNA polymerase II subunit RPB3 (POLR2C, UniProt P19387). DNA-dependent RNA polymerase catalyzes the transcription of DNA into RNA using the four ribonucleoside triphosphates as substrates. Component of RNA polymerase II which synthesizes mRNA precursors and many functional non-coding RNAs. Pol II is the central component of the basal RNA polymerase II transcription machinery. It is composed of mobile elements that move relative to each other. RPB3 is part of the core element with the central large cleft and the clamp element that moves to open and close the cleft (By similarity).
RNA polymerase II-associated protein 1 (RPAP1, UniProt Q9BWH6). Forms an interface between the RNA polymerase II enzyme and chaperone/scaffolding protein, suggesting that it is required to connect RNA polymerase II to regulators of protein complex formation. Required for interaction of the RNA polymerase II complex with acetylated histone H3.